Curated chemical-gene interactions, Comparative Toxicogenomics Database
Organism: Homo sapiens

The compound results in decreased phosphorylation of protein:
- EIF4EBP1 (PMID 21051136)

Interactions in context:
- 2-(1H-indazol-4-yl)-6-(4-methanesulfonylpiperazin-1-ylmethyl)-4-morpholin-4-ylthieno(3,2-d)pyrimidine promotes the reaction [the compound results in decreased phosphorylation of BAD protein] (PMID 21051136)
- 2-(1H-indazol-4-yl)-6-(4-methanesulfonylpiperazin-1-ylmethyl)-4-morpholin-4-ylthieno(3,2-d)pyrimidine promotes the reaction [the compound results in decreased phosphorylation of EIF4EBP1 protein] (PMID 21051136)

Compound: ETP-45299 (MeSH C554740)
